Metabolic pathway of indole to ILA
Phosphoserine phosphatase B facilitates indole metabolism to indole-3-lactic acid. Hiroaki Konishi, et al. Appl Microbiol Biotechnol. 2025 Dec 1;109(1). PMC12672768, F5

Potential metabolic pathway of indole to ILA. PGDH, 3-phosphoglycerate dehydrogenase; PSAT, phosphoserine aminotransferase; PSP, phosphoserine phosphatase B; TrpA/B, tryptophan synthase alpha/beta chain; ALDH, aromatic lactate dehydrogenase

Possible Homo sapiens genes, matched automatically to the figure's text: MSMB, PSPN, PSPH, REG1A, STXBP3, RIDA, BPIFA2, PSAT1, HPGD, PHGDH, TPSG1, ALDH1A1, ALDH1A2, ALDH1A3, ALDH2, ALDH3A1, ALDH3A2, ALDH3B1, ALDH5A1, ALDH7A1, ALDH9A1, TNFRSF9
